# boromycin
Type: natural product

Targets:
 (pIC50 9.1; plasmodium falciparum 3d7; PMID 35096650)
 (pIC50 9.1; plasmodium falciparum k1; PMID 35096650)
 (pIC50 9.4; plasmodium falciparum 7g8; PMID 35096650)
 (pIC50 9.2; plasmodium falciparum dd2; PMID 35096650)
 (pIC50 8.1; plasmodium falciparum 3d7; PMID 35096650)